MNXR195008: reaction in the MetaNetX namespace

Reaction: ITP + H2O = D-Ribose 5-triphosphate + hypoxanthine
Not balanced or not checked.
Compounds:
- ITP (MNXM1103428; chebi:61402), C10H11N4O14P3, charge -4, SMILES O=C1NC=NC2=C1N=CN2[C@@H]1O[C@H](COP(=O)([O-])OP(=O)([O-])OP(=O)([O-])[O-])[C@@H](O)[C@H]1O
- H2O (WATER; mnx:WATER), H2O, charge 0, SMILES [H]O[H]
- D-Ribose 5-triphosphate (MNXM1137144; sabiorkM:1472)
- hypoxanthine (MNXM732487; chebi:17368), C5H4N4O, charge 0, SMILES O=C1NC=NC2=C1NC=N2
EC numbers: 3.2.2

The same reaction in each source database:
- SABIO-RK 15587: H2O + ITP = Hypoxanthine + D-Ribose 5-triphosphate
